Regulon: UgpR regulon
Organism: Thermotoga neapolitana DSM 4359
Source: RegPrecise 3
Regulator type: Transcription factor
Regulation mode: repressor
Size: 6 genes in 1 operons
Method: comparative genomics reconstruction; positions are relative to the first gene's start codon
Biological process: Possibly alpha-mannosides utilization
Regulator family: LacI
Regulator locus tag: CTN_0791
Regulog: UgpR - Thermotogales

Regulated operons:
- ugpR-ugpE-ugpF-ugpG-TM1852-mnnA. Site: TTATGTAAGCGCTTACAGGA at -30 (score 6.2). Genes: ugpR (CTN_0791): Predicted regulator of alpha-mannoside utilization, LacI family; ugpE (CTN_0790): Predicted alpha-mannoside ABC transporter, substrate binding protein; ugpF (CTN_0789): Predicted alpha-mannoside ABC transporter, permease protein 1; ugpG (CTN_0788): Predicted alpha-mannoside ABC transporter, permease protein 2; TM1852 (CTN_0787): Predicted glycosylase, COG2152; mnnA (CTN_0786): Alpha-mannosidase (EC 3.2.1.24).
